Relations of Homo sapiens EML3 in PhosphoSitePlus, through Pathway Commons

EML3 has its phosphorylation controlled by CDK1 [PMID 16964243, 17446864, 18220336, 18669648, 19276368, 19648646 and 13 more]; CHEK1 [PMID 16964243, 18212344, 18669648, 19276368, 19648646, 19651622 and 36 more].